nemorubicin
Homo sapiens, Comparative Toxicogenomics Database, MeSH C000609287

Nemorubicin results in decreased activity of protein:
- TGFB1 (PMID 31652400)

Effects on cell and tissue processes:
- nemorubicin results in decreased canonical Wnt signaling pathway, in HEK293 Cells (PMID 31652400)
- nemorubicin results in decreased neuron projection extension, in Cerebral Cortex, Neurons (PMID 31652400)
